Fatty acid biosynthesis in Streptomyces lividans

Class: Lipid metabolism

Member: Beta-ketoacyl-[acyl-carrier-protein] synthase III, gene fabH, UniProt Q9F6D4, EC 2.3.1.180, 2.3.1.300
  propanoyl-CoA + malonyl-[ACP] + H(+) => 3-oxopentanoyl-[ACP] + CO2 + CoA [RHEA:42244] PMID:11732905
  2-methylpropanoyl-CoA + malonyl-[ACP] + H(+) => 4-methyl-3-oxopentanoyl-[ACP] + CO2 + CoA [RHEA:42268] PMID:11732905
  malonyl-[ACP] + acetyl-CoA + H(+) => 3-oxobutanoyl-[ACP] + CO2 + CoA [RHEA:12080] PMID:11732905
  butanoyl-CoA + malonyl-[ACP] + H(+) => 3-oxohexanoyl-[ACP] + CO2 + CoA [RHEA:42248] PMID:11732905
  Location: Cytoplasm
  Function: Catalyzes the condensation reaction of fatty acid synthesis by the addition to an acyl acceptor of two carbons from malonyl-ACP. Catalyzes the first condensation reaction which initiates fatty acid synthesis and may therefore play a role in governing the total rate of fatty acid production. Possesses both acetoacetyl-ACP synthase and acetyl transacylase activities (PubMed:11732905). Propionyl-CoA and isobutyryl-CoA were the two most preferred substrates, although acetyl-CoA and butyryl-CoA could also be accepted and elongated (PubMed:11732905). Involved in the biosynthesis of R1128 polyketide (PubMed:11732905).
  Evidence for the pathway: by sequence model
